A biochemical reaction

Equation
D-Threonine <=> Glycine + Acetaldehyde

Compounds
- Glycine (C00037, C2H5NO2)
- Acetaldehyde (C00084, C2H4O)
- D-Threonine (C00820, C4H9NO3)

Substrate-product pairs
- Glycine / D-Threonine (RC00312)
- Acetaldehyde / D-Threonine (RC00372)

Pathways
- D-Amino acid metabolism (map00470)
- Metabolic pathways (map01100)

The reaction described above: D-threonine acetaldehyde-lyase (glycine-forming)
KEGG reaction R08195

Enzymes
- D-threonine aldolase (EC 4.1.2.42)

Orthologs
- D-threonine aldolase (dta, K19967)

Cross-references
- RHEA: 15260
